TAS2R14
Class: G protein-coupled receptor
Family: Taste 2 receptors
Genes: human TAS2R14

Ligands:
- Approved drug: flufenamic acid (agonist; pEC50 6.6; human; PMID 31236627, 38776963)
- Approved drug: quinine (agonist; human; PMID 20022913)
- Approved drug: ritonavir (agonist; human; PMID 37625013)
- (±)-Equol (agonist; pEC50 4.3; human; PMID 21942422)
- (+/-)-Eriodictyol (agonist; pEC50 4.2; human; PMID 24117141)
- (-)-α-thujone (agonist; pEC50 4.8; human; PMID 15178431)
- L-Trp-Trp-Trp (agonist; human; PMID 23214402)
- N-octanoyl-L-homoserine lactone (agonist; pEC50 4.7; human; PMID 29799189)
- aristolochic acid (agonist; pEC50 6.3; human; PMID 30009876, 38776963)
- compound 28.1 [PMID: 36847646] (agonist; human; PMID 36847646)
- coumestrol (agonist; pEC50 3.5; human; PMID 21942422)
- datiscetin (agonist; pEC50 5.0; human; PMID 24117141)
- eriodictyol chalcone (agonist; pEC50 4.4; human; PMID 24117141)
- genistein (agonist; pEC50 4.2; human; PMID 30009876)
- homoeriodictyol (agonist; pEC50 4.2; human; PMID 24117141)
- infractopicrin (agonist; human; PMID 39945763)
- lupulone (agonist; pIC50 5.9; human)
- luteolin (agonist; pEC50 5.2; human; PMID 24117141)
- nobiletin (agonist; pEC50 5.7; human; PMID 28834122)
- parthenolide (agonist; pEC50 5.0; human; PMID 30009876)
- phloretin (agonist; pEC50 4.5; human; PMID 24117141)
- picrotoxinin (agonist; pEC50 4.7; human; PMID 15178431)
- resveratrol (agonist; pEC50 4.5; human; PMID 24117141)
- santonin (agonist; pEC50 5.0; human; PMID 30009876)
- silibinin (agonist; pEC50 4.2; human; PMID 24117141)
- taurolithocholic acid-3-sulphate (agonist; human; PMID 37286811)
- tributyrin (agonist; pEC50 4.5; human; PMID 24285091)
- vanillin (agonist; pEC50 3.2; human; PMID 34307435)
- compound 28.1 [PMID: 36847646] (allosteric modulator, positive; pEC50 7.1; human; PMID 36847646)
- LF22 (antagonist; human; PMID 37012410)